# Insulin degludec (genetical recombination) and insulin aspart (genetical recombination)
KEGG drug D10570
Also called: Ryzodeg (TN)

[Properties]
* Component: Insulin degludec (genetical recombination), Insulin aspart (genetical recombination)

[Efficacy]
* Antidiabetic, Insulin receptor agonist

[Class]
* Antidiabetic agent
* DG01636  Insulin preparation

[Classification]
* Anatomical Therapeutic Chemical (ATC) classification > A ALIMENTARY TRACT AND METABOLISM > A10 DRUGS USED IN DIABETES > A10A INSULINS AND ANALOGUES > A10AD Insulins and analogues for injection, intermediate- or long-acting combined with fast-acting > A10AD06 Insulin degludec and insulin aspart
* USP drug classification > Blood Glucose Regulators > Insulins > Insulin, Long-acting > Insulin Aspart/ Insulin Degludec
* Therapeutic category of drugs in Japan > 2  Agents affecting individual organs > 24  Hormones > 249  Miscellaneous > 2492  Pancreatic hormones
* Drug groups > Antidiabetic agent > DG01636  Insulin preparation
* Drug classes > Antidiabetic agent > DG01636  Insulin preparation
* New drug approvals in Europe [br08329.html] > European public assessment reports (EPAR) authorised medicine

[Comment]
* Therapeutic category: 2492
* ATC code: A10AD06
* Product: D10570<JP>

[Cross-references]
* PubChem: 254741532
